URN1 (SGD:S000006356)
GO-CAM causal activity model. Organism: Saccharomyces cerevisiae S288C.

Annotated activities:
- URN1 has no recorded molecular function [GO_REF:0000015]
- URN1 has no recorded biological process [GO_REF:0000015]
Other statements:
- URN1 (located in nucleus) [PMID 14562095]
- URN1 (part of prespliceosome) [PMID 19941820]